MEOX1: innate immunity interactions
Curated in InnateDB. Organism: Homo sapiens.

ALOX5 interacts with MEOX1 (physical association). two hybrid, PMID 25416956
PBX1 interacts with MEOX1 (physical association; MEOX1 dna). chromatin immunoprecipitation assay, epithelial cell, ovary adenocarcinoma cell line, PMID 27590741